Pathway figure: Biosynthesis of DNA-Alkylating Antitumor Natural Products
Paper: Biosynthesis of DNA-Alkylating Antitumor Natural Products. Qiu-Yue Nie, et al. Molecules. 2022 Oct;27(19):6387. PMC9570651, F19

Caption: Proposed biosynthetic pathway of quinone moiety (A) and forming the skeleton of saframycins (B).
